Protoporphyrin-IX biosynthesis in Burkholderia vietnamiensis (strain G4 / LMG 22486) (Burkholderia cepacia (strain R1808))

Class: Porphyrin-containing compound metabolism

Sub-pathway: 5-aminolevulinate from L-glutamyl-tRNA(Glu)
Step 1 of 2: Glutamyl-tRNA reductase, gene hemA (Bcep1808_0492), UniProt A4JB51, EC 1.2.1.70
  (S)-4-amino-5-oxopentanoate + tRNA(Glu) + NADP(+) = L-glutamyl-tRNA(Glu) + NADPH + H(+) [RHEA:12344]
  Evidence for the pathway: by sequence model
Step 2 of 2: Glutamate-1-semialdehyde 2,1-aminomutase, gene hemL (Bcep1808_0878), UniProt A4JC86, EC 5.4.3.8
  (S)-4-amino-5-oxopentanoate = 5-aminolevulinate [RHEA:14265]
  Cofactors: pyridoxal 5'-phosphate
  Location: Cytoplasm
  Evidence for the pathway: by sequence model

Sub-pathway: coproporphyrinogen-III from 5-aminolevulinate
Step 2 of 4: Porphobilinogen deaminase, gene hemC (Bcep1808_2509), UniProt A4JGV4, EC 2.5.1.61
  4 porphobilinogen + H2O = hydroxymethylbilane + 4 NH4(+) [RHEA:13185]
  Cofactors: dipyrromethane
  Evidence for the pathway: by sequence model
Step 4 of 4: Uroporphyrinogen decarboxylase, gene hemE (Bcep1808_0120), UniProt A4JA40, EC 4.1.1.37
  uroporphyrinogen III + 4 H(+) = coproporphyrinogen III + 4 CO2 [RHEA:19865]
  Location: Cytoplasm
  Evidence for the pathway: by sequence model
